Category: Complex partial seizures
Organism: Homo sapiens
Source: DisGeNet, disease

Members (99):
1. ABAT, ABCC2, ACAT1, ACHE, ADORA2A, ADRA1B, AGT, ALAD, ALPL, APEX1, APOE, ATP7A, BCHE, BDNF, CAT, CCK, CDKL5, CHAT, CHRM1, CHRNA3, CHRNA4, CHRNA5, CHRNA7, CHRNB4, CLU, CNNM2, CNR1, CRH, CYP11A1, DRD1, DRD2, DRD3, FAAH, FGF2, FOS, FOXG1, GABRA5, GAD2, GAMT, GHRL, GNB3, GRIK1, HCN1, HTR1A, HTR1B, IDH2, IFNB1, IL1B, IL6, IMPA1
2. INS, KCNA2, KCNJ11, KCNQ2, LEP, LETM1, MECP2, MIB1, MPDZ, MT3, NGF, NGFR, NOS1, NOS2, NPY, NRP2, OPRK1, OPRM1, OXT, PAM, PDYN, PIGM, PLPPR1, PNKP, POLG, POMC, PRKCD, PTGS2, PVALB, RBFOX1, REST, SIGMAR1, SLC12A5, SLC17A7, SLC1A1, SLC2A1, SLC30A1, SLC6A1, SLC6A2, SLC8A1, SLC8A3, SOD2, SST, SSTR2, SYN2, TCF4, TRH, TSC1, TSC2